Disease: B cell lymphoma
Species: Mus musculus
Database: PhosphoSitePlus disease-associated sites

Proteins with other changes (1):
- Bub1b (BUB1B, mitotic checkpoint serine/threonine kinase): K243-ac mutation of site (mutated site develop cancers in mice); PMID 23878276
